Reaction: S-Adenosyl-L-methionine + S-all-trans-Geranylgeranyl-Leu-Ala-Arg-Tyr-Lys-Cys <-> S-Adenosyl-L-homocysteine + S-all-trans-Geranylgeranyl-Leu-Ala-Arg-Tyr-Lys-Cys methyl ester (SABIO-RK)
MetaNetX Reaction: MNXR131133

Rattus norvegicus: protein-S-isoprenylcysteine O-methyltransferase (EC 2.1.1.100).
  - S-Adenosyl-L-methionine + S-all-trans-Geranylgeranyl-Leu-Ala-Arg-Tyr-Lys-Cys => S-Adenosyl-L-homocysteine + S-all-trans-Geranylgeranyl-Leu-Ala-Arg-Tyr-Lys-Cys methyl ester; pH 7.6, 37 °C; Km(S-all-trans-Geranylgeranyl-Leu-Ala-Arg-Tyr-Lys-Cys) 1.09e-05 M, concentration(unknown compound) 2.1 mg/ml, concentration(S-Adenosyl-L-methionine) 1e-05 M, Vmax 4.233e-10 mol s^-1 g^-1, concentration(S-all-trans-Geranylgeranyl-Leu-Ala-Arg-Tyr-Lys-Cys) 4.3e-07 to 4.3e-06 M
Also curated for: Rattus norvegicus EC 2.1.1.100 protein-S-isoprenylcysteine O-methyltransferase (PMID 2398053).